5,15-diphenylporphyrin
Homo sapiens, Comparative Toxicogenomics Database, MeSH C540777

Interactions in context:
- 5,15-diphenylporphyrin inhibits the reaction [2-amino-1-methyl-6-phenylimidazo(4,5-b)pyridine results in increased expression of CYP2E1 mRNA] (PMID 29362861)

Effects on cell and tissue processes:
- 5,15-diphenylporphyrin inhibits the reaction [Etoposide results in increased reactive oxygen species biosynthetic process], in MCF-7 Cells (PMID 29362861)
